# Polyethylene glycol 3350 (USP)
KEGG drug D03370
Also called: Polyethylene glycol (NF); Polyethylene oxide (NF); Macrogol; PEG; Lutrol E (TN); Sentry polyox WSR (TN)

[Properties]
Formula: H2O(C2H4O)n

[Efficacy]
Pharmaceutic aid (ointment base, suppository base, solvent, tablet excipient, tablet and capsule lubricant, suspending, viscosity-increasing, tablet binder)

[Classification]
Anatomical Therapeutic Chemical (ATC) classification > A ALIMENTARY TRACT AND METABOLISM > A06 DRUGS FOR CONSTIPATION > A06A DRUGS FOR CONSTIPATION > A06AD Osmotically acting laxatives > A06AD15 Macrogol
USP drug classification > Gastrointestinal Agents > Anti-constipation Agents > Polyethylene Glycol 3350
Rx-to-OTC switch list in the USA [br08315.html]

[Comment]
ATC code: A06AD15
Chemical structure group: DG00076
Product (DG00076): D06418<JP> D06419<JP> D06420<JP> D06421<JP>
Product (mixture): D11552<US>

[Cross-references]
CAS: 25322-68-3
PubChem: 17397519
LigandBox: D03370
NIKKAJI: J335.604C
